Congenital neuromuscular disorder with dysmorphic facies
KEGG disease H02742
Category: Congenital malformation

Congenital neuromuscular disorder with dysmorphic facies (NMDF) is a novel autosomal recessive disorder caused by loss-of-function mutations in FILIP1. Patients exhibit a broad spectrum of neurological symptoms including brain malformations, neurodevelopmental delay, muscle weakness and pathology and dysmorphic features. FILIP1 is a structural protein that is involved in neuronal and muscle function and integrity and interacts with filamin.

## Genes
- FILIP1 (filamin A interacting protein 1)

## Classification
- Human diseases in ICD-11 classification > 20 Developmental anomalies > Multiple developmental anomalies or syndromes > LD24  Syndromes with skeletal anomalies as a major feature

## Cross-references
- ICD-11: LD24.Y
- OMIM: 620775

## References
- Roos A et al. Bi-allelic variants of FILIP1 cause congenital myopathy, dysmorphism and neurological defects. Brain 146:4200-4216 (2023) doi:10.1093/brain/awad152
- Schnabel F et al. Homozygous loss-of-function variants in FILIP1 cause autosomal recessive arthrogryposis multiplex congenita with microcephaly. Hum Genet 142:543-552 (2023) doi:10.1007/s00439-023-02528-2
